AMP biosynthesis via de novo pathway in Synechococcus sp. (strain ATCC 27144 / PCC 6301 / SAUG 1402/1) (Anacystis nidulans)

Class: Purine metabolism

Sub-pathway: AMP from IMP
Step 1 of 2: Adenylosuccinate synthetase, gene purA (syc1696_d), UniProt Q5N1D4, EC 6.3.4.4
  IMP + L-aspartate + GTP = N(6)-(1,2-dicarboxyethyl)-AMP + GDP + phosphate + 2 H(+) [RHEA:15753]
  Cofactors: Mg(2+)
  Location: Cytoplasm
  Function: Plays an important role in the de novo pathway of purine nucleotide biosynthesis. Catalyzes the first committed step in the biosynthesis of AMP from IMP.
  Evidence for the pathway: by sequence model
